NAD biosynthesis from 2-amino-3-carboxymuconate semialdehyde
Organism: Saccharomyces cerevisiae S288C
Type: Gene Ontology causal activity model

Activities in causal order:
1. 
   cis,cis-2-amino-3-(3-oxoprop-1-enyl)but-2-enedioate => water + quinolinic acid [GO_REF:0000123]
   occurs in: cytosol [GO_REF:0000123]
   part of: NAD+ biosynthetic process [GO_REF:0000123]

2. nicotinate-nucleotide diphosphorylase (carboxylating) activity, enabled by BNA6 [GO_REF:0000123]
   hydron + quinolinic acid + 5-O-phosphonato-alpha-D-ribofuranosyl diphosphate(5-) => carbon dioxide + diphosphoric acid + nicotinate D-ribonucleotide(2-) [GO_REF:0000123]
   occurs in: cytosol [GO_REF:0000123]
   part of: NAD+ biosynthetic process [GO_REF:0000123]
   provides input for step 4 (NMA1 nicotinate-nucleotide adenylyltransferase activity) [GO_REF:0000123]; step 3 (NMA2 nicotinate-nucleotide adenylyltransferase activity) [GO_REF:0000123]

3. nicotinate-nucleotide adenylyltransferase activity, enabled by NMA2 [GO_REF:0000123]
   nicotinate D-ribonucleotide(2-) + hydron + ATP(4-) => deamido-NAD(2-) + diphosphoric acid [GO_REF:0000123]
   occurs in: cytosol [GO_REF:0000123]
   part of: NAD+ biosynthetic process [GO_REF:0000123]
   provides input for step 5 (QNS1 NAD+ synthase (glutamine-hydrolyzing) activity) [GO_REF:0000123]

4. nicotinate-nucleotide adenylyltransferase activity, enabled by NMA1 [GO_REF:0000123]
   hydron + ATP(4-) + nicotinate D-ribonucleotide(2-) => diphosphoric acid + deamido-NAD(2-) [GO_REF:0000123]
   occurs in: cytosol [GO_REF:0000123]
   part of: NAD+ biosynthetic process [GO_REF:0000123]
   provides input for step 5 (QNS1 NAD+ synthase (glutamine-hydrolyzing) activity) [GO_REF:0000123]

5. NAD+ synthase (glutamine-hydrolyzing) activity, enabled by QNS1 [GO_REF:0000123]
   water + ATP(4-) + L-glutamine zwitterion + deamido-NAD(2-) => hydron + diphosphoric acid + L-glutamate(1-) + adenosine 5'-monophosphate(2-) + NAD(1-) [GO_REF:0000123]
   occurs in: cytosol [GO_REF:0000123]
   part of: NAD+ biosynthetic process [GO_REF:0000123]

Gene products: BNA6, NMA1, NMA2, QNS1